RHEA:15889: glutaminase (part 6 of 7)

Enzyme classification: EC 3.5.1.2, glutaminase; EC 3.5.1.38, glutamin-(asparagin-)ase
Equation: L-glutamine + H2O = L-glutamate + NH4(+)
Left side:
- L-glutamine [L-glutamine zwitterion]: CHEBI:58359; formula C5H10N2O3, charge 0; SMILES NC(=O)CC[C@H]([NH3+])C(=O)[O-]
- H2O [water]: CHEBI:15377; formula H2O, charge 0; SMILES O
Right side:
- L-glutamate [L-glutamate(1−)]: CHEBI:29985; formula C5H8NO4, charge -1; SMILES [NH3+][C@@H](CCC(=O)[O-])C(=O)[O-]
- NH4(+) [ammonium]: CHEBI:28938; formula H4N, charge 1; SMILES [NH4+]
Reaction SMILES (left to right): NC(=O)CC[C@H]([NH3+])C(=O)[O-].[H]O[H]>>[NH3+][C@@H](CCC(=O)[O-])C(=O)[O-].[H][N+]([H])([H])[H]
Status: approved, chemically balanced.
Gene Ontology function: GO:0004359 glutaminase activity
Cross-references: EcoCyc GLUTAMIN-RXN; MetaCyc GLUTAMIN-RXN; M-CSA M0301; Reactome R-HSA-70609.5; KEGG R00256
Comment: RHEA:15889 part of RHEA:11672 RHEA:15889 part of RHEA:11680 RHEA:15889 part of RHEA:12128 RHEA:15889 part of RHEA:12228 RHEA:15889 part of RHEA:13753 RHEA:15889 part of RHEA:14513 RHEA:15889 part of RHEA:15501 RHEA:15889 part of RHEA:17521 RHEA:15889 part of RHEA:18633 RHEA:15889 part of RHEA:21732 RHEA:15889 part of RHEA:24793 RHEA:15889 part of RHEA:26426 RHEA:15889 part of RHEA:31507 RHEA:15889 part of RHEA:57928 RHEA:15889 part of RHEA:69568

- Pyrobaculum arsenaticum (strain DSM 13514 / JCM 11321 / PZ6): pdxT, Pyridoxal 5'-phosphate synthase subunit PdxT (A4WHH5; by sequence model)
- Pyrobaculum calidifontis (strain DSM 21063 / JCM 11548 / VA1): pdxT, Pyridoxal 5'-phosphate synthase subunit PdxT (A3MSM9; by sequence model); pyrG, CTP synthase (A3MXN2; by sequence model)
- Pyrobaculum islandicum (strain DSM 4184 / JCM 9189 / GEO3): pdxT, Pyridoxal 5'-phosphate synthase subunit PdxT (A1RU67; by sequence model)
- Pyrobaculum neutrophilum (strain DSM 2338 / JCM 9278 / NBRC 100436 / V24Sta) (Thermoproteus neutrophilus): pdxT, Pyridoxal 5'-phosphate synthase subunit PdxT (B1YB90; by sequence model)
- Pyrococcus abyssi (strain GE5 / Orsay): purQ, Phosphoribosylformylglycinamidine synthase subunit PurQ (Q9UXW5; by sequence model); pdxT, Pyridoxal 5'-phosphate synthase subunit PdxT (Q9V0J6; by sequence model); pyrG, CTP synthase (Q9V1S2; by sequence model)
- Pyrococcus furiosus (strain ATCC 43587 / DSM 3638 / JCM 8422 / Vc1): hisH, Imidazole glycerol phosphate synthase subunit HisH (P58789; by sequence model); pdxT, Pyridoxal 5'-phosphate synthase subunit PdxT (Q8TH23; by sequence model); pyrG, CTP synthase (Q8TZY6; by sequence model); carA, Carbamoyl phosphate synthase small chain (Q8U086; by sequence model); purQ, Phosphoribosylformylglycinamidine synthase subunit PurQ (Q8U492; by sequence model)
- Pyrococcus horikoshii (strain ATCC 700860 / DSM 12428 / JCM 9974 / NBRC 100139 / OT-3): pdxT, Pyridoxal 5'-phosphate synthase subunit PdxT (O59079; by sequence model); pyrG, CTP synthase (O59456; by sequence model); purQ, Phosphoribosylformylglycinamidine synthase subunit PurQ (O59619; by sequence model)
- Pyropia yezoensis (Susabi-nori) (Porphyra yezoensis): carA, Carbamoyl phosphate synthase small chain (Q1XDT6; by sequence model)
- Ralstonia nicotianae (strain ATCC BAA-1114 / GMI1000) (Ralstonia solanacearum): glsA, Glutaminase (Q8XQS6; by sequence model); hisH, Imidazole glycerol phosphate synthase subunit HisH (Q8XV83; by sequence model); carA, Carbamoyl phosphate synthase small chain (Q8XZ85; by sequence model); pyrG, CTP synthase (Q8Y0B8; by sequence model); gatA, Aspartyl/glutamyl-tRNA(Asn/Gln) amidotransferase subunit A (Q8Y3C3; by sequence model)
- Ralstonia pickettii (strain 12J): gatA, Aspartyl/glutamyl-tRNA(Asn/Gln) amidotransferase subunit A (B2U7V7; by sequence model); pyrG, CTP synthase (B2U9C0; by sequence model)
- Renibacterium salmoninarum (strain ATCC 33209 / DSM 20767 / JCM 11484 / NBRC 15589 / NCIMB 2235): gatA, Aspartyl/glutamyl-tRNA(Asn/Gln) amidotransferase subunit A (A9WPN2; by sequence model); hisH, Imidazole glycerol phosphate synthase subunit HisH (A9WQ58; by sequence model); pdxT, Pyridoxal 5'-phosphate synthase subunit PdxT (A9WSE8; by sequence model)
- Rhizobium etli (strain ATCC 51251 / DSM 11541 / JCM 21823 / NBRC 15573 / CFN 42): glsA, Thermolabile glutaminase (O87405); purQ, Phosphoribosylformylglycinamidine synthase subunit PurQ (Q2K7X5; by sequence model); pyrG, CTP synthase (Q2K871; by sequence model); gatA, Aspartyl/glutamyl-tRNA(Asn/Gln) amidotransferase subunit A (Q2K939; by sequence model)
- Rhizobium etli (strain CIAT 652): glsA, Glutaminase (B3PPT2; by sequence model); pyrG, CTP synthase (B3Q0M2; by sequence model)
- Rhizobium johnstonii (strain DSM 114642 / LMG 32736 / 3841) (Rhizobium leguminosarum bv. viciae): glsA, Glutaminase (Q1MG12; by sequence model); purQ, Phosphoribosylformylglycinamidine synthase subunit PurQ (Q1MG27; by sequence model); pyrG, CTP synthase (Q1MGC4; by sequence model); gatA, Aspartyl/glutamyl-tRNA(Asn/Gln) amidotransferase subunit A (Q1MHJ5; by sequence model)
- Rhizobium leguminosarum bv. trifolii (strain WSM2304): gatA, Aspartyl/glutamyl-tRNA(Asn/Gln) amidotransferase subunit A (B5ZMJ0; by sequence model); pyrG, CTP synthase (B5ZPZ7; by sequence model); glsA, Glutaminase (B5ZRF0; by sequence model)
- Rhizobium meliloti (strain 1021) (Ensifer meliloti) (Sinorhizobium meliloti): carA, Carbamoyl phosphate synthase small chain (Q92N95; by sequence model); glsA, Glutaminase (Q92PH0; by sequence model); purQ, Phosphoribosylformylglycinamidine synthase subunit PurQ (Q92PI1; by sequence model); pyrG, CTP synthase (Q92QA0; by sequence model); gatA, Aspartyl/glutamyl-tRNA(Asn/Gln) amidotransferase subunit A (Q92QK7; by sequence model); hisH, Imidazole glycerol phosphate synthase subunit HisH (Q92TB1; by sequence model)
- Rhizobium rhizogenes (strain K84 / ATCC BAA-868) (Agrobacterium radiobacter): glsA, Glutaminase (B9JFR4; by sequence model)
- Rhizorhabdus wittichii (strain DSM 6014 / CCUG 31198 / JCM 15750 / NBRC 105917 / EY 4224 / RW1) (Sphingomonas wittichii): gatA, Aspartyl/glutamyl-tRNA(Asn/Gln) amidotransferase subunit A (A5V3V0; by sequence model); pyrG, CTP synthase (A5V8U1; by sequence model); glsA, Glutaminase (A5VA34; by sequence model)
- Rhodococcus erythropolis (strain PR4 / NBRC 100887): gatA, Aspartyl/glutamyl-tRNA(Asn/Gln) amidotransferase subunit A (C0ZXK7; by sequence model)
- Rhodococcus jostii (strain RHA1): pdxT, Pyridoxal 5'-phosphate synthase subunit PdxT (Q0S1D2; by sequence model); purQ, Phosphoribosylformylglycinamidine synthase subunit PurQ (Q0S774; by sequence model); pyrG, CTP synthase (Q0SI74; by sequence model)
- Rhodococcus opacus (strain B4): pyrG, CTP synthase (C1ASX9; by sequence model); pdxT, Pyridoxal 5'-phosphate synthase subunit PdxT (C1B4C5; by sequence model)
- Rhodopirellula baltica (strain DSM 10527 / NCIMB 13988 / SH1): carA, Carbamoyl phosphate synthase small chain (Q7UGJ6; by sequence model); pyrG, CTP synthase (Q7UJ86; by sequence model); hisH, Imidazole glycerol phosphate synthase subunit HisH (Q7ULP3; by sequence model); gatA, Aspartyl/glutamyl-tRNA(Asn/Gln) amidotransferase subunit A (Q7UT33; by sequence model)
- Rhodopseudomonas palustris (strain ATCC BAA-98 / CGA009): hisH, Imidazole glycerol phosphate synthase subunit HisH (P60601; by sequence model); glsA, Glutaminase (Q6N239; by sequence model); purQ, Phosphoribosylformylglycinamidine synthase subunit PurQ (Q6N376; by sequence model); gatA, Aspartyl/glutamyl-tRNA(Asn/Gln) amidotransferase subunit A (Q6N575; by sequence model); pyrG, CTP synthase (Q6N5T4; by sequence model)
- Rhodopseudomonas palustris (strain BisA53): gatA, Aspartyl/glutamyl-tRNA(Asn/Gln) amidotransferase subunit A (Q07L94; by sequence model); pyrG, CTP synthase (Q07NF1; by sequence model)
- Rhodopseudomonas palustris (strain BisB18): pyrG, CTP synthase (Q215B2; by sequence model); gatA, Aspartyl/glutamyl-tRNA(Asn/Gln) amidotransferase subunit A (Q215W8; by sequence model); purQ, Phosphoribosylformylglycinamidine synthase subunit PurQ (Q218N7; by sequence model); glsA, Glutaminase (Q218T3; by sequence model)
- Rhodopseudomonas palustris (strain BisB5): gatA, Aspartyl/glutamyl-tRNA(Asn/Gln) amidotransferase subunit A (Q135J7; by sequence model); pyrG, CTP synthase (Q136D7; by sequence model); glsA, Glutaminase (Q13BB8; by sequence model)
- Rhodopseudomonas palustris (strain HaA2): purQ, Phosphoribosylformylglycinamidine synthase subunit PurQ (Q2ITP9; by sequence model); pyrG, CTP synthase (Q2IWB8; by sequence model); gatA, Aspartyl/glutamyl-tRNA(Asn/Gln) amidotransferase subunit A (Q2IXB7; by sequence model); glsA, Glutaminase (Q2J097; by sequence model)
- Rhodopseudomonas palustris (strain TIE-1): pyrG, CTP synthase (B3Q6M4; by sequence model); gatA, Aspartyl/glutamyl-tRNA(Asn/Gln) amidotransferase subunit A (B3Q9W5; by sequence model); glsA, Glutaminase (B3QKT6; by sequence model)
- Rhodospirillum centenum (strain ATCC 51521 / SW): gatA, Aspartyl/glutamyl-tRNA(Asn/Gln) amidotransferase subunit A (B6IN23; by sequence model); pyrG, CTP synthase (B6IQ27; by sequence model)
- Rhodospirillum rubrum (strain ATCC 11170 / ATH 1.1.1 / DSM 467 / LMG 4362 / NCIMB 8255 / S1): hisH, Imidazole glycerol phosphate synthase subunit HisH (Q2RNA5; by sequence model); gatA, Aspartyl/glutamyl-tRNA(Asn/Gln) amidotransferase subunit A (Q2RPH4; by sequence model); pyrG, CTP synthase (Q2RT58; by sequence model); purQ, Phosphoribosylformylglycinamidine synthase subunit PurQ (Q2RWI2; by sequence model)
- Rickettsia africae (strain ESF-5): gatA, Aspartyl/glutamyl-tRNA(Asn/Gln) amidotransferase subunit A (C3PMJ0; by sequence model)
- Rickettsia akari (strain Hartford): gatA, Aspartyl/glutamyl-tRNA(Asn/Gln) amidotransferase subunit A (A8GMC0; by sequence model)
- Rickettsia bellii (strain OSU 85-389): gatA, Aspartyl/glutamyl-tRNA(Asn/Gln) amidotransferase subunit A (A8GV46; by sequence model)
- Rickettsia bellii (strain RML369-C): gatA, Aspartyl/glutamyl-tRNA(Asn/Gln) amidotransferase subunit A (Q1RHE9; by sequence model); pyrG, CTP synthase (Q1RHU4; by sequence model)
- Rickettsia canadensis (strain McKiel): gatA, Aspartyl/glutamyl-tRNA(Asn/Gln) amidotransferase subunit A (A8EXM1; by sequence model)
- Rickettsia conorii (strain ATCC VR-613 / Malish 7): pyrG, CTP synthase (Q92I97; by sequence model); gatA, Aspartyl/glutamyl-tRNA(Asn/Gln) amidotransferase subunit A (Q92J75; by sequence model)
- Rickettsia felis (strain ATCC VR-1525 / URRWXCal2) (Rickettsia azadi): gatA, Aspartyl/glutamyl-tRNA(Asn/Gln) amidotransferase subunit A (Q4UKF1; by sequence model); pyrG, CTP synthase (Q4ULX9; by sequence model)
- Rickettsia peacockii (strain Rustic): gatA, Aspartyl/glutamyl-tRNA(Asn/Gln) amidotransferase subunit A (C4K0R4; by sequence model); pyrG, CTP synthase (C4K2E0; by sequence model)
- Rickettsia prowazekii (strain Madrid E): pyrG, CTP synthase (Q9ZDF1; by sequence model); gatA, Aspartyl/glutamyl-tRNA(Asn/Gln) amidotransferase subunit A (Q9ZE10; by sequence model)
- Rickettsia rickettsii (strain Iowa): gatA, Aspartyl/glutamyl-tRNA(Asn/Gln) amidotransferase subunit A (B0BWC3; by sequence model); pyrG, CTP synthase (B0BXB3; by sequence model)
- Rickettsia rickettsii (strain Sheila Smith): gatA, Aspartyl/glutamyl-tRNA(Asn/Gln) amidotransferase subunit A (A8GQX7; by sequence model); pyrG, CTP synthase (A8GRV6; by sequence model)
- Rickettsia typhi (strain ATCC VR-144 / Wilmington): pyrG, CTP synthase (Q68WZ6; by sequence model); gatA, Aspartyl/glutamyl-tRNA(Asn/Gln) amidotransferase subunit A (Q68XL6; by sequence model)
- Rippkaea orientalis (strain PCC 8801 / RF-1) (Cyanothece sp. (strain PCC 8801)): pyrG, CTP synthase (B7JVR6; by sequence model); gatA, Aspartyl/glutamyl-tRNA(Asn/Gln) amidotransferase subunit A (B7K0I2; by sequence model)
- Roseiflexus castenholzii (strain DSM 13941 / HLO8): gatA, Aspartyl/glutamyl-tRNA(Asn/Gln) amidotransferase subunit A (A7NKM0; by sequence model); pyrG, CTP synthase (A7NN90; by sequence model); pdxT, Pyridoxal 5'-phosphate synthase subunit PdxT (A7NQB7; by sequence model)
- Roseiflexus sp. (strain RS-1): gatA, Aspartyl/glutamyl-tRNA(Asn/Gln) amidotransferase subunit A (A5UXF9; by sequence model); pyrG, CTP synthase (A5UXX5; by sequence model); pdxT, Pyridoxal 5'-phosphate synthase subunit PdxT (A5UY93; by sequence model)
- Roseobacter denitrificans (strain ATCC 33942 / OCh 114) (Erythrobacter sp. (strain OCh 114)) (Roseobacter denitrificans): purQ, Phosphoribosylformylglycinamidine synthase subunit PurQ (Q167J3; by sequence model); gatA, Aspartyl/glutamyl-tRNA(Asn/Gln) amidotransferase subunit A (Q168I9; by sequence model); pyrG, CTP synthase (Q168S7; by sequence model)
- Rubrivivax gelatinosus (strain NBRC 100245 / IL144): carA, Carbamoyl phosphate synthase small chain (Q9JP87; by sequence model)
- Rubrobacter xylanophilus (strain DSM 9941 / JCM 11954 / NBRC 16129 / PRD-1): pyrG, CTP synthase (Q1AW18; by sequence model); pdxT, Pyridoxal 5'-phosphate synthase subunit PdxT (Q1AWE7; by sequence model); purQ, Phosphoribosylformylglycinamidine synthase subunit PurQ (Q1AXB7; by sequence model); gatA, Aspartyl/glutamyl-tRNA(Asn/Gln) amidotransferase subunit A (Q1AXT0; by sequence model)
- Ruegeria pomeroyi (strain ATCC 700808 / DSM 15171 / DSS-3) (Silicibacter pomeroyi): gatA, Aspartyl/glutamyl-tRNA(Asn/Gln) amidotransferase subunit A (Q5LP80; by sequence model); purQ, Phosphoribosylformylglycinamidine synthase subunit PurQ (Q5LS78; by sequence model); carA, Carbamoyl phosphate synthase small chain (Q5LTN6; by sequence model); pyrG, CTP synthase (Q5LTV0; by sequence model); hisH, Imidazole glycerol phosphate synthase subunit HisH (Q5LU93; by sequence model)
- Ruegeria sp. (strain TM1040) (Silicibacter sp.): pyrG, CTP synthase (Q1GF61; by sequence model); gatA, Aspartyl/glutamyl-tRNA(Asn/Gln) amidotransferase subunit A (Q1GFB5; by sequence model); purQ, Phosphoribosylformylglycinamidine synthase subunit PurQ (Q1GGM0; by sequence model)
- Ruminiclostridium cellulolyticum (strain ATCC 35319 / DSM 5812 / JCM 6584 / H10) (Clostridium cellulolyticum): pdxT, Pyridoxal 5'-phosphate synthase subunit PdxT (B8I364; by sequence model); pyrG, CTP synthase (B8I598; by sequence model); gatA, Aspartyl/glutamyl-tRNA(Asn/Gln) amidotransferase subunit A (B8I601; by sequence model)
- Ruthia magnifica subsp. Calyptogena magnifica: gatA, Aspartyl/glutamyl-tRNA(Asn/Gln) amidotransferase subunit A (A1AW13; by sequence model)
- Saccharolobus islandicus (strain L.S.2.15 / Lassen #1) (Sulfolobus islandicus): pdxT, Pyridoxal 5'-phosphate synthase subunit PdxT (C3MQK7; by sequence model)
- Saccharolobus islandicus (strain M.14.25 / Kamchatka #1) (Sulfolobus islandicus): pdxT, Pyridoxal 5'-phosphate synthase subunit PdxT (C3MW85; by sequence model)
- Saccharolobus islandicus (strain M.16.27) (Sulfolobus islandicus): pdxT, Pyridoxal 5'-phosphate synthase subunit PdxT (C3N6C7; by sequence model)
- Saccharolobus islandicus (strain M.16.4 / Kamchatka #3) (Sulfolobus islandicus): pdxT, Pyridoxal 5'-phosphate synthase subunit PdxT (C4KHU2; by sequence model)
- Saccharolobus islandicus (strain Y.G.57.14 / Yellowstone #1) (Sulfolobus islandicus): pdxT, Pyridoxal 5'-phosphate synthase subunit PdxT (C3NET5; by sequence model)
- Saccharolobus islandicus (strain Y.N.15.51 / Yellowstone #2) (Sulfolobus islandicus): pdxT, Pyridoxal 5'-phosphate synthase subunit PdxT (C3NGV9; by sequence model)
- Saccharolobus solfataricus (strain ATCC 35092 / DSM 1617 / JCM 11322 / P2) (Sulfolobus solfataricus): hisH, Imidazole glycerol phosphate synthase subunit HisH (O33777); carA, Carbamoyl phosphate synthase small chain (Q59968; by sequence model); gatA, Aspartyl/glutamyl-tRNA(Asn/Gln) amidotransferase subunit A (Q97ZG1; by sequence model); pyrG, CTP synthase (Q980S6; by sequence model); pdxT, Pyridoxal 5'-phosphate synthase subunit PdxT (Q9UWX4; by sequence model); purQ, Phosphoribosylformylglycinamidine synthase subunit PurQ (Q9UX21; by sequence model)
- Saccharophagus degradans (strain 2-40 / ATCC 43961 / DSM 17024): gatA, Aspartyl/glutamyl-tRNA(Asn/Gln) amidotransferase subunit A (Q21FS8; by sequence model); glsA, Glutaminase (Q21GQ5; by sequence model); pyrG, CTP synthase (Q21LC4; by sequence model)
- Saccharopolyspora erythraea (strain ATCC 11635 / DSM 40517 / JCM 4748 / NBRC 13426 / NCIMB 8594 / NRRL 2338): glsA, Glutaminase (A4FAB4; by sequence model); pdxT, Pyridoxal 5'-phosphate synthase subunit PdxT (A4FBA2; by sequence model); pyrG, CTP synthase (A4FKA9; by sequence model)
- Salinibacter ruber (strain DSM 13855 / M31): hisH, Imidazole glycerol phosphate synthase subunit HisH (Q2S299; by sequence model); gatA, Aspartyl/glutamyl-tRNA(Asn/Gln) amidotransferase subunit A (Q2S4S2; by sequence model); pyrG, CTP synthase (Q2S538; by sequence model); purQ, Phosphoribosylformylglycinamidine synthase subunit PurQ (Q2S567; by sequence model)
- Salinispora arenicola (strain CNS-205): pdxT, Pyridoxal 5'-phosphate synthase subunit PdxT (A8LWZ5; by sequence model); gatA, Aspartyl/glutamyl-tRNA(Asn/Gln) amidotransferase subunit A (A8M5E6; by sequence model)
- Salinispora tropica (strain ATCC BAA-916 / DSM 44818 / JCM 13857 / NBRC 105044 / CNB-440): gatA, Aspartyl/glutamyl-tRNA(Asn/Gln) amidotransferase subunit A (A4X490; by sequence model); pdxT, Pyridoxal 5'-phosphate synthase subunit PdxT (A4X5V4; by sequence model)
- Salmonella agona (strain SL483): pyrG, CTP synthase (B5F4P0; by sequence model); glsA, Glutaminase (B5F610; by sequence model)
- Salmonella arizonae (strain ATCC BAA-731 / CDC346-86 / RSK2980): pyrG, CTP synthase (A9MF10; by sequence model); glsA, Glutaminase (A9MRQ5; by sequence model)
- Salmonella choleraesuis (strain SC-B67): pyrG, CTP synthase (Q57KG9; by sequence model); hisH, Imidazole glycerol phosphate synthase subunit HisH (Q57MS0; by sequence model); glsA, Glutaminase (Q57PB3; by sequence model)
- Salmonella dublin (strain CT_02021853): glsA, Glutaminase (B5FHM8; by sequence model); pyrG, CTP synthase (B5FTV0; by sequence model)
- Salmonella enteritidis PT4 (strain P125109): glsA, Glutaminase (B5QTS1; by sequence model); pyrG, CTP synthase (B5QW41; by sequence model)
- Salmonella gallinarum (strain 287/91 / NCTC 13346): glsA, Glutaminase (B5RAE1; by sequence model); pyrG, CTP synthase (B5RDS6; by sequence model)
- Salmonella heidelberg (strain SL476): pyrG, CTP synthase (B4TFZ2; by sequence model); glsA, Glutaminase (B4THV9; by sequence model)
- Salmonella newport (strain SL254): pyrG, CTP synthase (B4T484; by sequence model); glsA, Glutaminase (B4T5R8; by sequence model)
- Salmonella paratyphi A (strain AKU_12601): pyrG, CTP synthase (B5BF03; by sequence model)
- Salmonella paratyphi A (strain ATCC 9150 / SARB42): hisH, Imidazole glycerol phosphate synthase subunit HisH (Q5PDP6; by sequence model); pyrG, CTP synthase (Q5PEJ0; by sequence model); glsA, Glutaminase (Q5PN90; by sequence model)
- Salmonella paratyphi B (strain ATCC BAA-1250 / SPB7): glsA, Glutaminase (A9MYZ4; by sequence model); pyrG, CTP synthase (A9N2F5; by sequence model)
- Salmonella paratyphi C (strain RKS4594): pyrG, CTP synthase (C0PXD6; by sequence model)
- Salmonella schwarzengrund (strain CVM19633): pyrG, CTP synthase (B4TTY6; by sequence model); glsA, Glutaminase (B4TVJ5; by sequence model)
- Salmonella typhi: hisH, Imidazole glycerol phosphate synthase subunit HisH (P0A1R5); pyrG, CTP synthase (P65922; by sequence model); carA, Carbamoyl phosphate synthase small chain (Q8Z9L8; by sequence model)
- Salmonella typhimurium (strain LT2 / SGSC1412 / ATCC 700720): hisH, Imidazole glycerol phosphate synthase subunit HisH (P0A1R4); carA, Carbamoyl phosphate synthase small chain (P14845; by sequence model); pyrG, CTP synthase (P65921; by sequence model); glsA, Glutaminase (Q8ZPI2; by sequence model)
- Schizosaccharomyces pombe (strain 972 / ATCC 24843) (Fission yeast): arg5, Carbamoyl phosphate synthase arginine-specific small chain (O60060; by similarity); his4, Imidazole glycerol phosphate synthase hisHF (O94303); SPBC646.03, Glutamyl-tRNA(Gln) amidotransferase subunit A, mitochondrial (O94509; by sequence model); ura1, Multifunctional protein ura1 (Q09794; curator inference; PMID:8590465); SPAC222.08c, Uncharacterized glutaminase C222.08c (Q9UTE4; by similarity)
- Serratia proteamaculans (strain 568): pyrG, CTP synthase (A8G9W0; by sequence model); glsA, Glutaminase (A8GJ45; by sequence model)
- Shewanella amazonensis (strain ATCC BAA-1098 / SB2B): pyrG, CTP synthase (A1S4D6; by sequence model); glsA, Glutaminase (A1S8I4; by sequence model)
- Shewanella baltica (strain OS155 / ATCC BAA-1091): glsA, Glutaminase (A3D705; by sequence model); pyrG, CTP synthase (A3D796; by sequence model)
- Shewanella baltica (strain OS185): glsA, Glutaminase (A6WQU2; by sequence model); pyrG, CTP synthase (A6WR29; by sequence model)
- Shewanella baltica (strain OS195): glsA, Glutaminase (A9KXQ3; by sequence model); pyrG, CTP synthase (A9KYH1; by sequence model)
- Shewanella baltica (strain OS223): pyrG, CTP synthase (B8E8T0; by sequence model); glsA, Glutaminase (B8E920; by sequence model)
- Shewanella denitrificans (strain OS217 / ATCC BAA-1090 / DSM 15013): pyrG, CTP synthase (Q12PZ5; by sequence model)
- Shewanella frigidimarina (strain NCIMB 400): pyrG, CTP synthase (Q086B1; by sequence model)
- Shewanella halifaxensis (strain HAW-EB4): pyrG, CTP synthase (B0TK03; by sequence model)
- Shewanella loihica (strain ATCC BAA-1088 / PV-4): glsA, Glutaminase (A3QBZ9; by sequence model); pyrG, CTP synthase (A3QC76; by sequence model); hisH, Imidazole glycerol phosphate synthase subunit HisH (A3QF19; by sequence model)
- Shewanella oneidensis (strain ATCC 700550 / JCM 31522 / CIP 106686 / LMG 19005 / NCIMB 14063 / MR-1): pyrG, CTP synthase (Q8EBQ9; by sequence model); glsA, Glutaminase (Q8EBY0; by sequence model); hisH, Imidazole glycerol phosphate synthase subunit HisH (Q8EFB4; by sequence model); carA, Carbamoyl phosphate synthase small chain (Q8EHS6; by sequence model)
- Shewanella pealeana (strain ATCC 700345 / ANG-SQ1): pyrG, CTP synthase (A8H1S4; by sequence model)
- Shewanella putrefaciens (strain CN-32 / ATCC BAA-453): glsA, Glutaminase (A4Y8Y3; by sequence model); pyrG, CTP synthase (A4Y944; by sequence model)
- Shewanella sediminis (strain HAW-EB3): pyrG, CTP synthase (A8FSS7; by sequence model); hisH, Imidazole glycerol phosphate synthase subunit HisH (A8FWC9; by sequence model)
- Shewanella sp. (strain ANA-3): pyrG, CTP synthase (A0KU81; by sequence model); glsA, Glutaminase (A0KUF0; by sequence model)
- Shewanella sp. (strain MR-4): glsA, Glutaminase (Q0HL04; by sequence model); pyrG, CTP synthase (Q0HL73; by sequence model)
- Shewanella sp. (strain MR-7): glsA, Glutaminase (Q0HXA2; by sequence model); pyrG, CTP synthase (Q0HXH1; by sequence model)
- Shewanella sp. (strain W3-18-1): pyrG, CTP synthase (A1RHF2; by sequence model); glsA, Glutaminase (A1RHL2; by sequence model)
- Shewanella woodyi (strain ATCC 51908 / MS32): pyrG, CTP synthase (B1KPT7; by sequence model)
- Shigella boydii serotype 18 (strain CDC 3083-94 / BS512): pyrG, CTP synthase (B2TZF3; by sequence model)
- Shigella boydii serotype 4 (strain Sb227): pyrG, CTP synthase (Q31XL0; by sequence model); hisH, Imidazole glycerol phosphate synthase subunit HisH (Q323I9; by sequence model); glsA, Glutaminase (Q325B0; by sequence model)
- Shigella dysenteriae serotype 1 (strain Sd197): pyrG, CTP synthase (Q32CD5; by sequence model); hisH, Imidazole glycerol phosphate synthase subunit HisH (Q32EF2; by sequence model); glsA, Glutaminase (Q32G00; by sequence model)
- Shigella flexneri: pyrG, CTP synthase (P0A7E8; by sequence model); hisH, Imidazole glycerol phosphate synthase subunit HisH (Q83KJ5; by sequence model); glsA2, Glutaminase 2 (Q83RE2; by sequence model); glsA1, Glutaminase 1 (Q83SE1; by sequence model)
- Shigella flexneri serotype 5b (strain 8401): pyrG, CTP synthase (Q0T1P8; by sequence model)
- Shigella sonnei (strain Ss046): pyrG, CTP synthase (Q3YY76; by sequence model); hisH, Imidazole glycerol phosphate synthase subunit HisH (Q3Z0G2; by sequence model)
- Shouchella clausii (strain KSM-K16) (Alkalihalobacillus clausii): pyrG, CTP synthase (Q5WB43; by sequence model); hisH, Imidazole glycerol phosphate synthase subunit HisH (Q5WDI0; by sequence model); gatA, Aspartyl/glutamyl-tRNA(Asn/Gln) amidotransferase subunit A (Q5WJ20; by sequence model); purQ, Phosphoribosylformylglycinamidine synthase subunit PurQ (Q5WJ87; by sequence model); pdxT, Pyridoxal 5'-phosphate synthase subunit PdxT (Q5WKW1; by sequence model); glsA, Glutaminase (Q5WL84; by sequence model)
- Sinorhizobium fredii (strain NBRC 101917 / NGR234): gatA, Aspartyl/glutamyl-tRNA(Asn/Gln) amidotransferase subunit A (C3MAA3; by sequence model); glsA, Glutaminase (C3MD81; by sequence model)
- Sinorhizobium medicae (strain WSM419) (Ensifer medicae): gatA, Aspartyl/glutamyl-tRNA(Asn/Gln) amidotransferase subunit A (A6U819; by sequence model); pyrG, CTP synthase (A6U8E2; by sequence model)
- Sodalis glossinidius (strain morsitans): pyrG, CTP synthase (Q2NVN8; by sequence model)
- Solibacter usitatus (strain Ellin6076): pdxT, Pyridoxal 5'-phosphate synthase subunit PdxT (Q02CB5; by sequence model)
- Solidesulfovibrio magneticus (strain ATCC 700980 / DSM 13731 / RS-1) (Desulfovibrio magneticus): gatA, Aspartyl/glutamyl-tRNA(Asn/Gln) amidotransferase subunit A (C4XQ59; by sequence model); carA, Carbamoyl phosphate synthase small chain (C4XRH8; by sequence model)
- Sorghum bicolor (Sorghum) (Sorghum vulgare): GATA, Glutamyl-tRNA(Gln) amidotransferase subunit A, chloroplastic/mitochondrial (C5Y8Z8; by sequence model)
- Sphingopyxis alaskensis (strain DSM 13593 / LMG 18877 / RB2256) (Sphingomonas alaskensis): pyrG, CTP synthase (Q1GTY6; by sequence model); gatA, Aspartyl/glutamyl-tRNA(Asn/Gln) amidotransferase subunit A (Q1GUW3; by sequence model); purQ, Phosphoribosylformylglycinamidine synthase subunit PurQ (Q1GVL0; by sequence model)
- Spiroplasma citri: pyrG, CTP synthase (P52200; by sequence model)
- Squalus acanthias (Spiny dogfish): CAD, Multifunctional protein CAD (Q91437; by similarity)
- Staphylococcus aureus: gatA, Aspartyl/glutamyl-tRNA(Asn/Gln) amidotransferase subunit A (Q9RF07; by sequence model)
- Staphylococcus aureus (strain JH1): pdxT, Pyridoxal 5'-phosphate synthase subunit PdxT (A6TYZ6; by sequence model); gatA, Aspartyl/glutamyl-tRNA(Asn/Gln) amidotransferase subunit A (A6U305; by sequence model); pyrG, CTP synthase (A6U3L2; by sequence model)
- Staphylococcus aureus (strain JH9): pdxT, Pyridoxal 5'-phosphate synthase subunit PdxT (A5IQ73; by sequence model); gatA, Aspartyl/glutamyl-tRNA(Asn/Gln) amidotransferase subunit A (A5IU67; by sequence model); pyrG, CTP synthase (A5IUS2; by sequence model)
- Staphylococcus aureus (strain MRSA252): hisH, Imidazole glycerol phosphate synthase subunit HisH (Q6GDC9; by sequence model); pyrG, CTP synthase (Q6GEU8; by sequence model); gatA, Aspartyl/glutamyl-tRNA(Asn/Gln) amidotransferase subunit A (Q6GFF7; by sequence model); carA, Carbamoyl phosphate synthase small chain (Q6GHN3; by sequence model); purQ, Phosphoribosylformylglycinamidine synthase subunit PurQ (Q6GI16; by sequence model); pdxT, Pyridoxal 5'-phosphate synthase subunit PdxT (Q6GJE9; by sequence model)
- Staphylococcus aureus (strain MSSA476): hisH, Imidazole glycerol phosphate synthase subunit HisH (Q6G600; by sequence model); pyrG, CTP synthase (Q6G7I3; by sequence model); gatA, Aspartyl/glutamyl-tRNA(Asn/Gln) amidotransferase subunit A (Q6G833; by sequence model); carA, Carbamoyl phosphate synthase small chain (Q6GA11; by sequence model); purQ, Phosphoribosylformylglycinamidine synthase subunit PurQ (Q6GAE5; by sequence model); pdxT, Pyridoxal 5'-phosphate synthase subunit PdxT (Q6GBW8; by sequence model)
- Staphylococcus aureus (strain MW2): carA, Carbamoyl phosphate synthase small chain (P63730; by sequence model); hisH, Imidazole glycerol phosphate synthase subunit HisH (P64365; by sequence model); pyrG, CTP synthase (P65924; by sequence model); pdxT, Pyridoxal 5'-phosphate synthase subunit PdxT (Q7A1R6; by sequence model); gatA, Aspartyl/glutamyl-tRNA(Asn/Gln) amidotransferase subunit A (Q8NVT3; by sequence model); purQ, Phosphoribosylformylglycinamidine synthase subunit PurQ (Q8NX93; by sequence model)
- Staphylococcus aureus (strain Mu3 / ATCC 700698): pdxT, Pyridoxal 5'-phosphate synthase subunit PdxT (A7WYT2; by sequence model); gatA, Aspartyl/glutamyl-tRNA(Asn/Gln) amidotransferase subunit A (A7X427; by sequence model); pyrG, CTP synthase (A7X4X7; by sequence model)
- Staphylococcus aureus (strain Mu50 / ATCC 700699): gatA, Aspartyl/glutamyl-tRNA(Asn/Gln) amidotransferase subunit A (P63488; curator inference; PMID:16809541); carA, Carbamoyl phosphate synthase small chain (P63729; by sequence model); hisH, Imidazole glycerol phosphate synthase subunit HisH (P64363; by sequence model); purQ, Phosphoribosylformylglycinamidine synthase subunit PurQ (P65904; by sequence model); pyrG, CTP synthase (P65923; by sequence model); pdxT, Pyridoxal 5'-phosphate synthase subunit PdxT (Q99W83; by sequence model)
- Staphylococcus aureus (strain NCTC 8325 / PS 47): pyrG, CTP synthase (Q2FWD1; by sequence model); gatA, Aspartyl/glutamyl-tRNA(Asn/Gln) amidotransferase subunit A (Q2FWY9; by sequence model); purQ, Phosphoribosylformylglycinamidine synthase subunit PurQ (Q2FZJ1; by sequence model); pdxT, Pyridoxal 5'-phosphate synthase subunit PdxT (Q2G0Q0; by sequence model)
- Staphylococcus aureus (strain Newman): pdxT, Pyridoxal 5'-phosphate synthase subunit PdxT (A6QEH2; by sequence model); gatA, Aspartyl/glutamyl-tRNA(Asn/Gln) amidotransferase subunit A (A6QIC8; by sequence model); pyrG, CTP synthase (A6QIX1; by sequence model)
- Staphylococcus aureus (strain USA300 / TCH1516): pyrG, CTP synthase (A8YY92; by sequence model); pdxT, Pyridoxal 5'-phosphate synthase subunit PdxT (A8YZL6; by sequence model); gatA, Aspartyl/glutamyl-tRNA(Asn/Gln) amidotransferase subunit A (A8Z2R4; by sequence model)
- Staphylococcus aureus (strain USA300): pyrG, CTP synthase (Q2FF01; by sequence model); gatA, Aspartyl/glutamyl-tRNA(Asn/Gln) amidotransferase subunit A (Q2FFJ5; by sequence model); purQ, Phosphoribosylformylglycinamidine synthase subunit PurQ (Q2FI10; by sequence model); pdxT, Pyridoxal 5'-phosphate synthase subunit PdxT (Q2FJC0; by sequence model)
- Staphylococcus aureus (strain bovine RF122 / ET3-1): pdxT, Pyridoxal 5'-phosphate synthase subunit PdxT (Q2YSE1; by sequence model); gatA, Aspartyl/glutamyl-tRNA(Asn/Gln) amidotransferase subunit A (Q2YU51; by sequence model); pyrG, CTP synthase (Q2YUM6; by sequence model); purQ, Phosphoribosylformylglycinamidine synthase subunit PurQ (Q2YX55; by sequence model); hisH, Imidazole glycerol phosphate synthase subunit HisH (Q2YZ69; by sequence model)
- Staphylococcus carnosus (strain TM300): pdxT, Pyridoxal 5'-phosphate synthase subunit PdxT (B9DKX8; by sequence model); pyrG, CTP synthase (B9DME0; by sequence model); gatA, Aspartyl/glutamyl-tRNA(Asn/Gln) amidotransferase subunit A (B9DMT8; by sequence model)
- Staphylococcus epidermidis (strain ATCC 12228 / FDA PCI 1200): pyrG, CTP synthase (Q8CNI2; by sequence model); carA, Carbamoyl phosphate synthase small chain (Q8CPJ5; by sequence model); purQ, Phosphoribosylformylglycinamidine synthase subunit PurQ (Q8CPP0; by sequence model); pdxT, Pyridoxal 5'-phosphate synthase subunit PdxT (Q8CQV8; by sequence model); gatA, Aspartyl/glutamyl-tRNA(Asn/Gln) amidotransferase subunit A (Q8CRU3; by sequence model); hisH, Imidazole glycerol phosphate synthase subunit HisH (Q8CTV0; by sequence model)
- Staphylococcus epidermidis (strain ATCC 35984 / DSM 28319 / BCRC 17069 / CCUG 31568 / BM 3577 / RP62A): hisH, Imidazole glycerol phosphate synthase subunit HisH (Q5HKP0; by sequence model); pyrG, CTP synthase (Q5HM95; by sequence model); gatA, Aspartyl/glutamyl-tRNA(Asn/Gln) amidotransferase subunit A (Q5HN34; by sequence model); carA, Carbamoyl phosphate synthase small chain (Q5HPY9; by sequence model); purQ, Phosphoribosylformylglycinamidine synthase subunit PurQ (Q5HQA2; by sequence model); pdxT, Pyridoxal 5'-phosphate synthase subunit PdxT (Q5HRN4; by sequence model)
- Staphylococcus haemolyticus (strain JCSC1435): pdxT, Pyridoxal 5'-phosphate synthase subunit PdxT (Q4L3H9; by sequence model); purQ, Phosphoribosylformylglycinamidine synthase subunit PurQ (Q4L577; by sequence model); carA, Carbamoyl phosphate synthase small chain (Q4L5Q4; by sequence model); gatA, Aspartyl/glutamyl-tRNA(Asn/Gln) amidotransferase subunit A (Q4L7L4; by sequence model); pyrG, CTP synthase (Q4L808; by sequence model)
- Staphylococcus saprophyticus subsp. saprophyticus (strain ATCC 15305 / DSM 20229 / NCIMB 8711 / NCTC 7292 / S-41): pdxT, Pyridoxal 5'-phosphate synthase subunit PdxT (Q49V29; by sequence model); purQ, Phosphoribosylformylglycinamidine synthase subunit PurQ (Q49WJ2; by sequence model); carA, Carbamoyl phosphate synthase small chain (Q49WY3; by sequence model); gatA, Aspartyl/glutamyl-tRNA(Asn/Gln) amidotransferase subunit A (Q49YU4; by sequence model); pyrG, CTP synthase (Q49Z73; by sequence model); hisH, Imidazole glycerol phosphate synthase subunit HisH (Q4A047; by sequence model)
- Staphylothermus marinus (strain ATCC 43588 / DSM 3639 / JCM 9404 / F1): pdxT, Pyridoxal 5'-phosphate synthase subunit PdxT (A3DM32; by sequence model)
- Stenotrophomonas maltophilia (strain K279a): pyrG, CTP synthase (B2FK84; by sequence model)
- Stenotrophomonas maltophilia (strain R551-3): pyrG, CTP synthase (B4SR82; by sequence model)
- Streptococcus agalactiae serotype III (strain NEM316): carA, Carbamoyl phosphate synthase small chain (P63731; by sequence model); gatA, Aspartyl/glutamyl-tRNA(Asn/Gln) amidotransferase subunit A (Q8E3P4; by sequence model); pyrG, CTP synthase (Q8E7P8; by sequence model)
- Streptococcus agalactiae serotype Ia (strain ATCC 27591 / A909 / CDC SS700): gatA, Aspartyl/glutamyl-tRNA(Asn/Gln) amidotransferase subunit A (Q3JZM1; by sequence model); pyrG, CTP synthase (Q3K3S2; by sequence model)
- Streptococcus agalactiae serotype V (strain ATCC BAA-611 / 2603 V/R): carA, Carbamoyl phosphate synthase small chain (P63732; by sequence model); gatA, Aspartyl/glutamyl-tRNA(Asn/Gln) amidotransferase subunit A (Q8DY25; by sequence model); pyrG, CTP synthase (Q8E290; by sequence model)
- Streptococcus equi subsp. equi (strain 4047): gatA, Aspartyl/glutamyl-tRNA(Asn/Gln) amidotransferase subunit A (C0M7E8; by sequence model); pyrG, CTP synthase (C0M8K6; by sequence model)
- Streptococcus equi subsp. zooepidemicus (strain H70): gatA, Aspartyl/glutamyl-tRNA(Asn/Gln) amidotransferase subunit A (C0ME97; by sequence model); pyrG, CTP synthase (C0MFQ9; by sequence model)
- Streptococcus equi subsp. zooepidemicus (strain MGCS10565): gatA, Aspartyl/glutamyl-tRNA(Asn/Gln) amidotransferase subunit A (B4U197; by sequence model)
- Streptococcus gordonii (strain Challis / ATCC 35105 / BCRC 15272 / CH1 / DL1 / V288): gatA, Aspartyl/glutamyl-tRNA(Asn/Gln) amidotransferase subunit A (A8AVE2; by sequence model); hisH, Imidazole glycerol phosphate synthase subunit HisH (A8AY26; by sequence model); pyrG, CTP synthase (A8AZ08; by sequence model)
- Streptococcus mutans serotype c (strain ATCC 700610 / UA159): gatA, Aspartyl/glutamyl-tRNA(Asn/Gln) amidotransferase subunit A (Q8DSG5; by sequence model); hisH, Imidazole glycerol phosphate synthase subunit HisH (Q8DTR1; by sequence model); carA, Carbamoyl phosphate synthase small chain (Q8DUP4; by sequence model); pyrG, CTP synthase (Q8DWG1; by sequence model)
